MNXR149388: reaction in the MetaNetX namespace

Reaction: vincaleukoblastine (MNXM5987) = 3',4'-Anhydrovinblastine (MNXM731012)
Not balanced or not checked.
Compounds:
- vincaleukoblastine (MNXM5987; chebi:27375), C46H58N4O9, charge 0, SMILES CC[C@]1(O)C[C@H]2CN(CCC3=C(NC4=C3C=CC=C4)[C@@](C(=O)OC)(C3=CC4=C(C=C3OC)N(C)[C@H]3[C@@](O)(C(=O)OC)[C@H](OC(C)=O)[C@]5(CC)C=CCN6CC[C@]43[C@@H]65)C2)C1
- 3',4'-Anhydrovinblastine (MNXM731012; chebi:1322), C46H56N4O8, charge 0, SMILES CCC1=C[C@H]2CN(CCC3=C(NC4=CC=CC=C43)[C@@](C(=O)OC)(C3=CC4=C(C=C3OC)N(C)[C@H]3[C@@](O)(C(=O)OC)[C@H](OC(C)=O)[C@]5(CC)C=CCN6CC[C@]43[C@@H]65)C2)C1

The same reaction in each source database:
- KEGG R05859: 3',4'-Anhydrovinblastine <=> Vinblastine
